Protein-C-terminal-L-glutamine (cpd37180) in ModelSEED biochemistry

formula C5H9N2O3R, charge 0; SMILES *[NH2+][C@@H](CCC(N)=O)C(=O)[O-]

Synonyms: [protein]-C-terminal-L-glutamine; a [protein] C-terminal L-glutamine; a [protein] with C-terminal alpha-L-glutamine; an alpha-N-peptidyl-L-glutamine

MetaCyc Protein-C-terminal-L-glutamine

Consumed in:
- H2O + Protein-C-terminal-L-glutamine <=> NH3 + alpha-N-Peptidyl-LGlutamate (rxn41103, EC 3.5.1.43)
- H2O + Protein-C-terminal-L-glutamine <=> NH3 + [protein]-C-terminal-L-glutamate (rxn48595)